Phosphoglycerate mutase 1 (Phosphoglycerate mutase, Pglym78, UniProt Q961P1)

Organism: not recorded
EC: 5.4.2.11; 5.4.2.4

Reactions catalysed:
2,3-Diphosphoglyceric acid + Water <=> 3-Phosphoglyceric acid + Phosphate